A compound

Properties
  Formula: C96H107O53
  Exact mass: 2107.5678
  Mol weight: 2108.845

Reactions
  Ternatin C5 <=> this compound (R07915)

Pathways
  Anthocyanin biosynthesis (map00942)

Classification
  Lipids > PK  Polyketides > PK12 Flavonoids > PK1201 Anthocyanidins
  Phytochemical compounds > Flavonoids > Flavonoids > Anthocyanidins and anthocyanins
  Glycosides > O-glycosides > Anthocyanin glycosides > Glycosylated delphinidin

Name of this compound: Ternatin A1
KEGG compound C16302

Cross-references
  PubChem: 47205610
  ChEBI: 80436
  NIKKAJI: J1.379.217H
